# RFX1 (regulatory factor X1)

Organism: Homo sapiens
Source: CollecTRI2
Regulator class: DNA-binding transcription factor
Content: signed links from curated resources and from text mining of abstracts (ExTRI2); counts in brackets are statements of an increase or a decrease

Activated targets (23):
- ALMS1 (ALMS1 centrosome and basal body associated protein): ExTRI2; PMID 20381594
- CCN3 (cellular communication network factor 3): ExTRI2 (3 up, 0 down); PMID 33655492, 36745317
- B2M (beta-2-microglobulin): ExTRI2; PMID 9806639
- HLA-E (major histocompatibility complex, class I, E): NTNU Curated (2 up, 0 down); PMID 15461447, 10779326, 11258423, 16166641, 16730065, 9401005, 9806546, 9118943
- MAPK1 (mitogen-activated protein kinase 1): ExTRI2; PMID 22582395
- HLA-DRA (major histocompatibility complex, class II, DR alpha): ExTRI2, TRRUST, NTNU Curated (3 up, 0 down); PMID 11889043, 2467188, 19280058, 2304471, 9378978, 8258702, 7935401, 19620312 and 1 more
- APOBEC3A (apolipoprotein B mRNA editing enzyme catalytic subunit 3A): ExTRI2; PMID 37733446
- ENO1 (enolase 1): ExTRI2 (2 up, 0 down); PMID 34803485
- ID2 (inhibitor of DNA binding 2): ExTRI2, NTNU Curated (5 up, 0 down); PMID 17630394
- PTPN6 (protein tyrosine phosphatase non-receptor type 6): ExTRI2, NTNU Curated (5 up, 0 down); PMID 21719561, 24903225
- SLC1A1 (solute carrier family 1 member 1): ExTRI2, GEREDB, NTNU Curated (9 up, 0 down); PMID 16723357, 19450544
- HLA-DOB (major histocompatibility complex, class II, DO beta): ExTRI2, TRRUST, SIGNOR (3 up, 0 down); PMID 12938212, 11823510, 10903745
- ITGA6 (integrin subunit alpha 6): ExTRI2; PMID 27228460
- RFXANK (regulatory factor X associated ankyrin containing protein): ExTRI2; PMID 12618906
- EREG (epiregulin): ExTRI2; PMID 9278482, 8709229, 7760800
- PCNA (proliferating cell nuclear antigen): ExTRI2, TRRUST, TFactS, NTNU Curated, DoRothEA_A (2 up, 4 down); PMID 10336433, 7479004, 9445010
- CDX2 (caudal type homeobox 2): ExTRI2; PMID 21935353
- LGALS4 (galectin 4): ExTRI2; PMID 8258702
- RPL30 (ribosomal protein L30): NTNU Curated; PMID 8597601, 8224874
- NR0B2 (nuclear receptor subfamily 0 group B member 2): ExTRI2 (4 up, 0 down); PMID 25322871, 24952874
- HLA-DPB1 (major histocompatibility complex, class II, DP beta 1): ExTRI2, TRRUST; PMID 11889043, 8223867
- APOBEC3H (apolipoprotein B mRNA editing enzyme catalytic subunit 3H): ExTRI2; PMID 37733446
- CDH1 (cadherin 1): ExTRI2; PMID 29764705

Repressed targets (23):
- SPATA4 (spermatogenesis associated 4): ExTRI2, NTNU Curated; PMID 24146794
- TGFB2 (transforming growth factor beta 2): ExTRI2, NTNU Curated (0 up, 4 down); PMID 22582395
- CD70 (CD70 molecule): ExTRI2, TRRUST, NTNU Curated (0 up, 4 down); PMID 21192791, 20223637, 27283392
- CSH1 (chorionic somatomammotropin hormone 1): ExTRI2, TFactS (0 up, 2 down); PMID 16239259
- CCL2 (C-C motif chemokine ligand 2): ExTRI2 (1 up, 3 down); PMID 31737059
- HIVEP2 (HIVEP zinc finger 2): ExTRI2; PMID 9018153
- COL1A1 (collagen type I alpha 1 chain): ExTRI2 (0 up, 2 down); PMID 15788405
- ITGAL (integrin subunit alpha L): ExTRI2, TRRUST, NTNU Curated (0 up, 4 down); PMID 21192791, 20223637, 27283392
- SPAG5 (sperm associated antigen 5): ExTRI2; PMID 12411430
- ABCB1 (ATP binding cassette subfamily B member 1): ExTRI2; PMID 37301270
- ENPP3 (ectonucleotide pyrophosphatase/phosphodiesterase 3): ExTRI2; PMID 15024578
- ABCC1 (ATP binding cassette subfamily C member 1 (ABCC1 blood group)): ExTRI2; PMID 37301270
- CD14 (CD14 molecule): ExTRI2; PMID 30857550
- COL1A2 (collagen type I alpha 2 chain): ExTRI2, HTRI, TRRUST, DoRothEA_A (2 up, 2 down); PMID 16464847, 11986307, 15788405
- STAT3 (signal transducer and activator of transcription 3): ExTRI2 (1 up, 1 down); PMID 25047655
- MYC (MYC proto-oncogene, bHLH transcription factor): ExTRI2, TRRUST, SIGNOR, DoRothEA_A (0 up, 9 down); PMID 10918054, 12032779, 15334059, 8709229, 10828444, 8413274, 7760800
- ABCG2 (ATP binding cassette subfamily G member 2 (JR blood group)): ExTRI2; PMID 37301270
- IL17A (interleukin 17A): ExTRI2; PMID 37781522, 29422534
- TLR4 (toll like receptor 4): ExTRI2 (1 up, 4 down); PMID 30857550
- VIM (vimentin): ExTRI2; PMID 29764705
- CD44 (CD44 molecule (IN blood group)): ExTRI2; PMID 24526308
- MAP1A (microtubule associated protein 1A): ExTRI2, TRRUST, NTNU Curated (0 up, 4 down); PMID 12411430
- ABCC2 (ATP binding cassette subfamily C member 2): ExTRI2; PMID 37301270

Targets with no sign in the literature, given a positive sign by the database's default rules (25):
- ADGRG1 (adhesion G protein-coupled receptor G1): ExTRI2, NTNU Curated; PMID 24531968
- APOE (apolipoprotein E): ExTRI2; PMID 28003160
- SLC26A3 (solute carrier family 26 member 3): ExTRI2; PMID 7713944, 9378978, 1903200
- DCDC2 (doublecortin domain containing 2): ExTRI2; PMID 27451412
- FGF1 (fibroblast growth factor 1): ExTRI2, TRRUST, GEREDB, NTNU Curated; PMID 20189986, 22415835
- SPAG6 (sperm associated antigen 6): ExTRI2; PMID 20003220
- HDAC1 (histone deacetylase 1): TRRUST; PMID 16464847
- HLA-G (major histocompatibility complex, class I, G): ExTRI2; PMID 11137218
- RPL9 (ribosomal protein L9): ExTRI2; PMID 8597601
- CIITA (class II major histocompatibility complex transactivator): TRRUST, NTNU Curated; PMID 1505960, 15461447
- IL5RA (interleukin 5 receptor subunit alpha): TRRUST; PMID 10330134, 10706293
- HLA-DOA (major histocompatibility complex, class II, DO alpha): ExTRI2; PMID 19620312
- VANGL2 (VANGL planar cell polarity protein 2): ExTRI2; PMID 15809738
- KIAA0319 (KIAA0319): ExTRI2; PMID 27451412
- LYL1 (LYL1 basic helix-loop-helix family member): ExTRI2; PMID 1505960
- CX3CL1 (C-X3-C motif chemokine ligand 1): ExTRI2; PMID 16893423
- PDCL2 (phosducin like 2): ExTRI2; PMID 20003220
- HLA-DQB1 (major histocompatibility complex, class II, DQ beta 1): ExTRI2; PMID 19620312
- SRPRA (SRP receptor subunit alpha): ExTRI2; PMID 2498880
- HLA-DMB (major histocompatibility complex, class II, DM beta): ExTRI2, TRRUST; PMID 11889043
- MSLN (mesothelin): ExTRI2, TRRUST; PMID 23025254
- IL34 (interleukin 34): ExTRI2; PMID 25395235
- SLC1A2 (solute carrier family 1 member 2): ExTRI2; PMID 16723357
- GH1 (growth hormone 1): ExTRI2; PMID 12624117
- SLC1A3 (solute carrier family 1 member 3): ExTRI2; PMID 16723357
